nicotinamide-beta-riboside
Mus musculus, Comparative Toxicogenomics Database, MeSH C018613

Interactions in context:
- nicotinamide-beta-riboside inhibits the reaction [ERCC6 gene mutant form results in decreased abundance of Adenosine Triphosphate] (PMID 25440059)
- nicotinamide-beta-riboside inhibits the reaction [ERCC6 gene mutant form results in decreased abundance of NAD] (PMID 25440059)

Effects on cell and tissue processes:
- nicotinamide-beta-riboside results in increased NAD biosynthesis via nicotinamide riboside salvage pathway, in Cerebellum (PMID 25440059)
- nicotinamide-beta-riboside inhibits the reaction [Ethanol results in increased negative regulation of multicellular organism growth], in Body Regions (PMID 29317476)
- [Diquat affects nicotinamide riboside metabolic process] which results in decreased abundance of nicotinamide-beta-riboside, in Kidney (PMID 36851058)
- nicotinamide-beta-riboside inhibits the reaction [ERCC6 gene mutant form results in increased positive regulation of mitochondrial membrane potential], in Cerebellum, Mitochondria (PMID 25440059)
- nicotinamide-beta-riboside inhibits the reaction [Ethanol results in increased positive regulation of organ growth], in Liver (PMID 29317476)
- nicotinamide-beta-riboside inhibits the reaction [ERCC6 gene mutant form results in increased positive regulation of reactive oxygen species biosynthetic process], in Cerebellum, Mitochondria (PMID 25440059)
- nicotinamide-beta-riboside inhibits the reaction [Ethanol results in decreased triglyceride homeostasis], in Liver (PMID 29317476)
- nicotinamide-beta-riboside inhibits the reaction [[Ethanol results in decreased triglyceride homeostasis] which results in increased abundance of Triglycerides], in Liver (PMID 29317476)
- nicotinamide-beta-riboside results in decreased viral RNA genome replication, in Fibroblasts, Cell Line, Transformed (PMID 33051211)
- nicotinamide-beta-riboside results in decreased viral RNA genome replication, in Bone Marrow, Macrophages (PMID 33051211)
